Pathway figure: Type-I Interferon Signaling in Fanconi Anemia
Paper: Type-I Interferon Signaling in Fanconi Anemia. Karima Landelouci, et al. Front Cell Infect Microbiol. 2022;12:820273. PMC8859461, F2
Candidate Homo sapiens genes, from OCR of the figure and alias matching: PITX1, IFNA1, STING1, CGAS, RIGI, IFNAR1, IFNAR2

Caption: Proposed model depicting how defect in the FA pathway could induce pathological IFN-I production. FA proteins prevent genome instability by repairing DNA damage, repressing retrotransposition and allowing accurate cell division. In addition, FA proteins modulate anti-oxidative response and participate in mitochondria clearance by autophagy and mitophagy processes. Mutations in FA genes or loss of FA proteins contribute to DNA damage accumulation, genome instability, reactive oxygen species (ROS) production and defect in mitochondria’s clearance. Under these pathological conditions, many types of self-nucleic acids such as ssDNA and dsDNA (A), micronuclei (B) chromatin bridges (C) retroelements (RTE) and R-loops (D), mtDNA/RNA (E), can activate type-I Interferon (IFN-I). This would occur by cGAS and RIG-I detection of cytosolic DNA and RNA molecules respectively and subsequent production of IFN-I. In addition, elevated levels of ROS might contribute to fuel the production of IFN-I by creating more DNA and mitochondria damage (F).
